ECM11 (SGD:S000002854)
Organism: Saccharomyces cerevisiae S288C
Type: Gene Ontology causal activity model

Annotated activities:
- ECM11 has no recorded molecular function [no data found: GO_REF:0000015]
- ECM11 acts in synaptonemal complex organization [mutant phenotype: PMID 23326245]
- ECM11 acts in replication-born double-strand break repair via sister chromatid exchange [mutant phenotype: PMID 23357952]
- ECM11 acts in reciprocal meiotic recombination [mutant phenotype: PMID 23326245]
Other statements:
- ECM11 (located in nucleus) [direct assay: PMID 11678331]
- ECM11 (located in synaptonemal complex) [direct assay: PMID 23326245]